acyl-CoA 5-desaturase
Rhea reaction RHEA:46524

Enzyme classification: EC 1.14.19.37, acyl-CoA 5-desaturase
Equation: (11Z,14Z)-eicosadienoyl-CoA + 2 Fe(II)-[cytochrome b5] + O2 + 2 H(+) = (5Z,11Z,14Z)-eicosatrienoyl-CoA + 2 Fe(III)-[cytochrome b5] + 2 H2O
Left side:
- (11Z,14Z)-eicosadienoyl-CoA [(11Z,14Z)-icosadienoyl-CoA(4−)]: CHEBI:76410; formula C41H66N7O17P3S, charge -4; SMILES CCCCC/C=C\C/C=C\CCCCCCCCCC(=O)SCCNC(=O)CCNC(=O)[C@H](O)C(C)(C)COP(=O)([O-])OP(=O)([O-])OC[C@H]1O[C@@H](n2cnc3c(N)ncnc32)[C@H](O)[C@@H]1OP(=O)([O-])[O-]
- O2 [dioxygen]: CHEBI:15379; formula O2, charge 0; SMILES O=O
- 2 x Fe(II)-[cytochrome b5]: GENERIC:10438; reactive part Fe(2+) (CHEBI:29033)
- 2 x H(+) [hydron]: CHEBI:15378; formula H, charge 1; SMILES [H+]
Right side:
- (5Z,11Z,14Z)-eicosatrienoyl-CoA [(5Z,11Z,14Z)-icosatrienoyl-CoA(4−)]: CHEBI:78663; formula C41H64N7O17P3S, charge -4; SMILES CCCCC/C=C\C/C=C\CCCC/C=C\CCCC(=O)SCCNC(=O)CCNC(=O)[C@H](O)C(C)(C)COP(=O)([O-])OP(=O)([O-])OC[C@H]1O[C@@H](n2cnc3c(N)ncnc32)[C@H](O)[C@@H]1OP(=O)([O-])[O-]
- 2 x Fe(III)-[cytochrome b5]: GENERIC:10439; reactive part Fe(3+) (CHEBI:29034)
- 2 x H2O [water]: CHEBI:15377; formula H2O, charge 0; SMILES O
Reaction SMILES (left to right): CCCCC/C=C\C/C=C\CCCCCCCCCC(=O)SCCNC(=O)CCNC(=O)[C@H](O)C(C)(C)COP(=O)([O-])OP(=O)([O-])OC[C@H]1O[C@@H](N2C=NC3=C2N=CN=C3N)[C@H](O)[C@@H]1OP(=O)([O-])[O-].[Fe+2].[Fe+2].O=O.[H+].[H+]>>CCCCC/C=C\C/C=C\CCCC/C=C\CCCC(=O)SCCNC(=O)CCNC(=O)[C@H](O)C(C)(C)COP(=O)([O-])OP(=O)([O-])OC[C@H]1O[C@@H](N2C=NC3=C2N=CN=C3N)[C@H](O)[C@@H]1OP(=O)([O-])[O-].[Fe+3].[Fe+3].[H]O[H].[H]O[H]
Status: approved, chemically balanced.
Cross-references: MetaCyc RXN-11677
Specific form of: (11Z,14Z)-eicosadienoyl-CoA + AH2 + O2 = (5Z,11Z,14Z)-eicosatrienoyl-CoA + A + 2 H2O (RHEA:42160)

Enzymes curated in Swiss-Prot (1 proteins, 1 organisms):
- Caenorhabditis elegans: fat-4, Delta(5) fatty acid desaturase fat-4 (G5EG11; physiological direction left-to-right; experimental; PMID:9917342)

Literature: PMID:17384161, PMID:9917342
